Caption: Gene regulatory network (GRN) inferred for members from the endoplasmic reticulum (ER) pathway. Red-colored edges: interactions predicted for carcinogenic group; Blue-colored edges: interactions predicted for drug-induced liver injury (DILI) group. Cluster in the upper section indicate starting nodes, while clusters in the lower section are comprised of target genes specific to each chemical group.
Paper: Dose and Time Dependencies in Stress Pathway Responses during Chemical Exposure: Novel Insights from Gene Regulatory Networks. Terezinha M. Souza, et al. Front Genet. 2017;8:142. PMC5649202, F1
Pathway figure: Gene regulatory network (GRN) inferred for members from the endoplasmic reticulum (ER) pathway
